# wit
Organism: Drosophila melanogaster

Ligands in cell-cell communication lists:
1. Actbeta (Inhibin beta chain): listed by FlyPhoneDB, FlyPhoneDB2; TGF beta signaling pathway; high rank; annotation
2. daw (Protein dawdle): listed by FlyPhoneDB, FlyPhoneDB2; TGF beta signaling pathway; high rank; annotation
3. dpp (Protein decapentaplegic): listed by FlyPhoneDB, FlyPhoneDB2; TGF beta signaling pathway; high rank; annotation
4. gbb (Protein 60A): listed by FlyPhoneDB, FlyPhoneDB2; TGF beta signaling pathway; high rank; annotation
5. mav: listed by FlyPhoneDB, FlyPhoneDB2; TGF beta signaling pathway; high rank; annotation
6. myo: listed by FlyPhoneDB, FlyPhoneDB2; TGF beta signaling pathway; high rank; annotation
7. scw (Protein screw): listed by FlyPhoneDB, FlyPhoneDB2; TGF beta signaling pathway; high rank; annotation
8. Fs: listed by FlyPhoneDB2; other; moderate rank; prediction
9. fw: listed by FlyPhoneDB2; other; moderate rank; prediction
10. tok (Protein tolkin): listed by FlyPhoneDB2; other; moderate rank; prediction